Mycophenolic Acid Metabolism Pathway
Source: PathBank, through Pathway Commons. Organism: Homo sapiens.
Genes (9): CES1, CES2, CYP2C8, CYP3A4, CYP3A5, UGT1A7, UGT1A8, UGT1A9, UGT2B7
Small molecules (11): 2-(morpholin-4-yl)ethanol; 2-(morpholin-4-yloxy)ethanol; 6-O-Desmethyl-mycophenolic acid; N-(2-Carboxymethyl)-morpholine; UDP; UDP-alpha-D-glucuronic acid; formaldehyde; mycophenolate mofetil; mycophenolic acid; mycophenolic acid O-acyl-glucuronide; water
The pairs below are inferred automatically from reactions and complexes. Any citations are for those, not for the pair itself.

Relations between its molecules:
CES1 catalyses a step that precedes the step catalysed by CYP2C8, CYP3A4 [PMID 3342084, 5013373, 7206363, 9144407, 16837570, 16858120 and 4 more]; CYP3A5, UGT1A7, UGT1A8, UGT1A9, UGT2B7.
CES2 catalyses a step that precedes the step catalysed by CYP2C8, CYP3A4 [PMID 3342084, 5013373, 7206363, 9144407, 16837570, 16858120 and 4 more]; CYP3A5, UGT1A7; UGT1A8, UGT1A9 [PMID 8930175, 12920162]; UGT2B7 [PMID 8930175, 11186130, 12756209, 12920162, 15286053, 15611481 and 1 more].
Each of water, mycophenolate mofetil is consumed under control of CES1, CES2.
mycophenolic acid is consumed under control of CYP2C8, CYP3A4, CYP3A5 [PMID 15570183]; UGT1A7, UGT1A8, UGT2B7; UGT1A9 [PMID 18498916, 18816295, 31742356].
UDP-alpha-D-glucuronic acid is consumed under control of UGT1A7, UGT1A8, UGT1A9, UGT2B7.
water is used to produce 2-(morpholin-4-yl)ethanol, mycophenolic acid.
mycophenolic acid is used to produce 6-O-Desmethyl-mycophenolic acid, UDP, formaldehyde, mycophenolic acid O-acyl-glucuronide.
UDP-alpha-D-glucuronic acid is used to produce UDP, mycophenolic acid O-acyl-glucuronide.
mycophenolate mofetil is used to produce 2-(morpholin-4-yl)ethanol, 2-(morpholin-4-yloxy)ethanol, N-(2-Carboxymethyl)-morpholine, mycophenolic acid.
Each of CES1, CES2 controls production of 2-(morpholin-4-yl)ethanol, 2-(morpholin-4-yloxy)ethanol, N-(2-Carboxymethyl)-morpholine, mycophenolic acid.
Each of CYP2C8, CYP3A5 controls production of 6-O-Desmethyl-mycophenolic acid, formaldehyde.
CYP3A4 controls production of formaldehyde [PMID 9586962]; 6-O-Desmethyl-mycophenolic acid.
Each of UGT1A7, UGT1A8 controls production of UDP [PMID 8687483, 16258079].
UGT1A9 controls production of UDP [PMID 8687483, 12433823, 14570768, 15135306, 16258079].
UGT2B7 controls production of UDP [PMID 8687483, 16258079]; mycophenolic acid O-acyl-glucuronide.
water reacts with mycophenolate mofetil.
mycophenolic acid reacts with UDP-alpha-D-glucuronic acid.